Drug: Milacemide hydrochloride (USAN)
KEGG drug D05033

[Properties]
  Formula: C7H16N2O. HCl
  Exact mass: 180.1029
  Mol weight: 180.67

[Efficacy]
  Anticonvulsant, Antidepressant, Monoamine oxidase B (MAO-B) inhibitor

[Targets]
  MAOB

[Pathways of the targets]
  Serotonergic synapse (hsa04726)
  Dopaminergic synapse (hsa04728)

[Interactions]
  Drug interaction

[Class]
  Neuropsychiatric agent
  DG01568  MAO inhibitor
  DG01512  Monoamine oxidase B inhibitor
  DG03199  Antiepileptic agent
  DG02035  Fatty acid antiepileptic

[Classification]
  Drug groups > Neuropsychiatric agent > DG01568  MAO inhibitor > DG01512  Monoamine oxidase B inhibitor
  Drug groups > Neuropsychiatric agent > DG03199  Antiepileptic agent > DG02035  Fatty acid antiepileptic
  Target-based classification of drugs > Enzymes > Oxidoreductases (EC1) > Amine oxidases > MAOB

[Cross-references]
  CAS: 76990-85-7
  PubChem: 47206760
  LigandBox: D05033
